Pathway figure: New pathway in diseases; zinc deficiency leads to overproduction of Hh ligand and the activation of Hh signaling pathway
Paper: Zinc Inhibits Hedgehog Autoprocessing. Jian Xie, et al. J Biol Chem. 2015 May 1;290(18):11591-11600. PMC4416862, F6
Candidate Homo sapiens genes, from OCR of the figure and alias matching: GNAZ, GNAI1, GNAI2, GNAT2, GNAI3, SMO, GNAT1, GNAT3, GNAO1, PTCH1

Caption: A new pathway in diseases; zinc deficiency leads to overproduction of Hh ligand and the activation of Hh signaling pathway. Under normal physiological conditions, zinc binds to Hint domain on Hh precursor and inhibits Hh autoprocessing and Hh signaling pathway. When the zinc level is low, Hh autoprocessing will be enhanced, leading to overproduction of Hh ligand. Hh ligand binds to Patched (PTCH), relieving its inhibition of Smoothened (SMO). Smoothened in turn activates Gli transcription factors, turning on the transcriptions of Hh target genes. The low zinc-high Hh axis may contribute to the pathogenic mechanisms of many types of cancer and ASD.
